Curated chemical-gene interactions, Comparative Toxicogenomics Database (part 12 of 22)
Organism: Rattus norvegicus

- [the compound deficiency co-treated with Blood Glucose deficiency co-treated with Particulate Matter] results in increased expression of RUFY4 mRNA (PMID 33729688)
- [the compound deficiency co-treated with Blood Glucose deficiency co-treated with Particulate Matter] results in increased expression of RUNX1 mRNA (PMID 33729688)
- [the compound deficiency co-treated with Blood Glucose deficiency co-treated with Particulate Matter] results in decreased expression of RXRG mRNA (PMID 33729688)
- Trimetazidine inhibits the reaction [the compound deficiency results in decreased expression of RYR2 mRNA] (PMID 25937560)
- [the compound deficiency co-treated with Blood Glucose deficiency co-treated with Particulate Matter] results in increased expression of S100A8 mRNA (PMID 33729688)
- [the compound deficiency co-treated with Blood Glucose deficiency co-treated with Particulate Matter] results in increased expression of S100A9 mRNA (PMID 33729688)
- [the compound deficiency co-treated with Blood Glucose deficiency co-treated with Particulate Matter] results in increased expression of S1PR4 mRNA (PMID 33729688)
- [dan-shen root extract co-treated with Andrographis paniculata extract] inhibits the reaction [[the compound deficiency co-treated with Blood Glucose deficiency co-treated with Particulate Matter] results in decreased expression of SAMD9 mRNA] (PMID 33729688)
- [the compound deficiency co-treated with Blood Glucose deficiency co-treated with Particulate Matter] results in decreased expression of SAMD9 mRNA (PMID 33729688)
- [the compound deficiency co-treated with Blood Glucose deficiency co-treated with Particulate Matter] results in decreased expression of SCARA5 mRNA (PMID 33729688)
- [the compound deficiency co-treated with Blood Glucose deficiency co-treated with Particulate Matter] results in increased expression of SCIMP mRNA (PMID 33729688)
- [the compound deficiency co-treated with Blood Glucose deficiency co-treated with Particulate Matter] results in decreased expression of SCN4B mRNA (PMID 33729688)
- Brefeldin A inhibits the reaction [Terbutaline inhibits the reaction [the compound deficiency results in decreased expression of SCNN1B protein]] (PMID 12608646)
- Terbutaline inhibits the reaction [the compound deficiency results in decreased expression of SCNN1B protein] (PMID 12372821)
- Brefeldin A inhibits the reaction [Terbutaline inhibits the reaction [the compound deficiency results in decreased expression of SCNN1G protein]] (PMID 12608646)
- Terbutaline inhibits the reaction [the compound deficiency results in decreased expression of SCNN1G protein] (PMID 12372821)
- [the compound deficiency co-treated with Blood Glucose deficiency co-treated with Particulate Matter] results in decreased expression of SCOC mRNA (PMID 33729688)
- [the compound deficiency co-treated with Blood Glucose deficiency co-treated with Particulate Matter] results in increased expression of SDC1 mRNA (PMID 33729688)
- Edaravone inhibits the reaction [SDC2 protein promotes the reaction [the compound deficiency results in increased abundance of Reactive the compound Species]] (PMID 18803305)
- SDC2 protein promotes the reaction [the compound deficiency results in increased abundance of Reactive the compound Species] (PMID 18803305)
- SDC2 protein promotes the reaction [the compound deficiency results in increased expression of and results in increased secretion of TNF protein] (PMID 18803305)
- [the compound deficiency co-treated with Blood Glucose deficiency co-treated with Particulate Matter] results in increased expression of SDC4 mRNA (PMID 33729688)
- [the compound deficiency co-treated with Blood Glucose deficiency co-treated with Particulate Matter] results in decreased expression of SELENOP mRNA (PMID 33729688)
- [the compound deficiency co-treated with Blood Glucose deficiency co-treated with Particulate Matter] results in increased expression of SELL mRNA (PMID 33729688)
- cobaltous chloride inhibits the reaction [the compound deficiency results in increased expression of SELP protein] (PMID 18635243, 21296072)
- [the compound deficiency co-treated with Blood Glucose deficiency co-treated with Particulate Matter] results in increased expression of SELP mRNA (PMID 33729688)
- [the compound deficiency co-treated with Blood Glucose deficiency co-treated with Particulate Matter] results in increased expression of SEMA4A mRNA (PMID 33729688)
- [the compound deficiency co-treated with Blood Glucose deficiency co-treated with Particulate Matter] results in increased expression of SEMA6B mRNA (PMID 33729688)
- [the compound deficiency co-treated with Blood Glucose deficiency co-treated with Particulate Matter] results in increased expression of SERPINB10 mRNA (PMID 33729688)
- 4-amino-5-(4-methylphenyl)-7-(tert-butyl)pyrazolo(3,4-d)pyrimidine inhibits the reaction [the compound deficiency results in increased expression of SERPINE1 mRNA] (PMID 15913578)
- [the compound deficiency co-treated with Blood Glucose deficiency co-treated with Particulate Matter] results in increased expression of SERPINE1 mRNA (PMID 33729688)
- [the compound deficiency co-treated with Blood Glucose deficiency co-treated with Particulate Matter] results in decreased expression of SERPING1 mRNA (PMID 33729688)
- [the compound deficiency co-treated with Blood Glucose deficiency co-treated with Particulate Matter] results in decreased expression of SERPINI1 mRNA (PMID 33729688)
- [the compound deficiency co-treated with Blood Glucose deficiency co-treated with Particulate Matter] results in increased expression of SESN2 mRNA (PMID 33729688)
- [the compound deficiency co-treated with Blood Glucose deficiency co-treated with Particulate Matter] results in decreased expression of SFRP2 mRNA (PMID 33729688)
- Rosiglitazone inhibits the reaction [the compound results in decreased expression of SFTPB mRNA] (PMID 16617452)
- Rosiglitazone inhibits the reaction [the compound results in decreased expression of SFTPB protein] (PMID 16617452)
- [Paraquat co-treated with the compound] results in increased expression of SFTPD protein (PMID 11880309)
- the compound results in increased expression of and results in increased phosphorylation of SGK1 protein (PMID 15795328)
- [the compound deficiency co-treated with Blood Glucose deficiency co-treated with Particulate Matter] affects the expression of SGMS2 mRNA (PMID 33729688)
- [the compound deficiency co-treated with Blood Glucose deficiency co-treated with Particulate Matter] results in increased expression of SH2B2 mRNA (PMID 33729688)
- [the compound deficiency co-treated with Blood Glucose deficiency co-treated with Particulate Matter] results in increased expression of SH2D5 mRNA (PMID 33729688)
- [the compound deficiency co-treated with Blood Glucose deficiency co-treated with Particulate Matter] results in increased expression of SH3BGRL mRNA (PMID 33729688)
- [the compound deficiency co-treated with Blood Glucose deficiency co-treated with Particulate Matter] results in decreased expression of SH3RF3 mRNA (PMID 33729688)
- 4-chlorobenzyltetrahydroberberine inhibits the reaction [the compound deficiency results in increased expression of SHC1 mRNA] (PMID 23270704)
- 4-chlorobenzyltetrahydroberberine inhibits the reaction [the compound deficiency results in increased expression of SHC1 protein] (PMID 23270704)
- acetovanillone inhibits the reaction [the compound deficiency results in increased expression of SHC1 mRNA] (PMID 23270704)
- acetovanillone inhibits the reaction [the compound deficiency results in increased expression of SHC1 protein] (PMID 23270704)
- [dan-shen root extract co-treated with Andrographis paniculata extract] inhibits the reaction [[the compound deficiency co-treated with Blood Glucose deficiency co-treated with Particulate Matter] results in decreased expression of SHCBP1 mRNA] (PMID 33729688)
- [the compound deficiency co-treated with Blood Glucose deficiency co-treated with Particulate Matter] results in decreased expression of SHCBP1 mRNA (PMID 33729688)
- [dan-shen root extract co-treated with Andrographis paniculata extract] inhibits the reaction [[the compound deficiency co-treated with Blood Glucose deficiency co-treated with Particulate Matter] results in decreased expression of SIGLEC1 mRNA] (PMID 33729688)
- [the compound deficiency co-treated with Blood Glucose deficiency co-treated with Particulate Matter] results in decreased expression of SIGLEC1 mRNA (PMID 33729688)
- [the compound deficiency co-treated with Blood Glucose deficiency co-treated with Particulate Matter] results in increased expression of SIGLEC5 mRNA (PMID 33729688)
- [Nitrites co-treated with the compound deficiency] results in increased activity of SIRT1 protein (PMID 22892143)
- [Nitrites co-treated with the compound deficiency] results in increased expression of SIRT1 mRNA (PMID 22892143)
- [the compound deficiency co-treated with Blood Glucose deficiency] results in decreased expression of SIRT1 protein (PMID 34174262)
- P(1),P(5)-di(adenosine-5'-)pentaphosphate analog inhibits the reaction [[Nitrites co-treated with the compound deficiency] results in increased expression of SIRT1 mRNA] (PMID 22892143)
- Prasugrel Hydrochloride inhibits the reaction [[the compound deficiency co-treated with Blood Glucose deficiency] results in decreased expression of SIRT1 protein] (PMID 34174262)
- Resveratrol inhibits the reaction [the compound deficiency results in decreased expression of SIRT1 mRNA] (PMID 25352008)
- Resveratrol inhibits the reaction [the compound deficiency results in decreased expression of SIRT1 protein] (PMID 25352008)
- [the compound deficiency co-treated with Arsenic] results in decreased expression of SLBP protein (PMID 37021545)
- [the compound deficiency co-treated with Blood Glucose deficiency co-treated with Particulate Matter] results in increased expression of SLC16A3 mRNA (PMID 33729688)
- Trimetazidine promotes the reaction [the compound deficiency results in increased expression of SLC18A3 mRNA] (PMID 25937560)
- [the compound deficiency co-treated with Blood Glucose deficiency co-treated with Particulate Matter] results in increased expression of SLC1A1 mRNA (PMID 33729688)
- Ceftriaxone inhibits the reaction [[the compound deficiency co-treated with Blood Glucose deficiency] results in decreased expression of SLC1A2 protein] (PMID 29045497)
- [the compound deficiency co-treated with Blood Glucose deficiency] results in decreased expression of SLC1A2 protein (PMID 25727173, 29045497)
- Resveratrol inhibits the reaction [[the compound deficiency co-treated with Blood Glucose deficiency] results in decreased expression of SLC1A2 protein] (PMID 25727173)
- [SCH 442416 co-treated with the compound deficiency] results in increased expression of SLC1A3 mRNA (PMID 22969972)
- [the compound deficiency co-treated with Blood Glucose deficiency co-treated with Particulate Matter] results in increased expression of SLC1A5 mRNA (PMID 33729688)
- [the compound deficiency co-treated with Blood Glucose deficiency co-treated with Particulate Matter] results in increased expression of SLC23A2 mRNA (PMID 33729688)
- [the compound deficiency co-treated with Blood Glucose deficiency co-treated with Particulate Matter] results in increased expression of SLC25A36 mRNA (PMID 33729688)
- [the compound deficiency co-treated with Blood Glucose deficiency co-treated with Particulate Matter] results in increased expression of SLC2A1 mRNA (PMID 33729688)
- [the compound deficiency co-treated with cobaltous chloride] results in increased expression of SLC2A1 mRNA (PMID 18331222, 19278353)
- [the compound deficiency co-treated with cobaltous chloride] results in increased expression of SLC2A1 protein (PMID 18331222, 19278353)
- Progesterone promotes the reaction [the compound deficiency results in increased expression of SLC2A1 mRNA] (PMID 23307114)
- Trimetazidine promotes the reaction [the compound deficiency results in increased expression of SLC2A1 mRNA] (PMID 25937560)
- [the compound deficiency co-treated with Blood Glucose deficiency co-treated with Particulate Matter] results in decreased expression of SLC2A12 mRNA (PMID 33729688)
- Resveratrol inhibits the reaction [the compound deficiency results in increased expression of SLC2A2 protein] (PMID 25352008)
- N-(2-(4-bromocinnamylamino)ethyl)-5-isoquinolinesulfonamide inhibits the reaction [[the compound co-treated with Glucose deficiency co-treated with 2-(4-methoxyphenyl)ethyl-2-acetamido-2-deoxyglucopyranoside] results in increased expression of SLC2A3 protein] (PMID 24726522)
- [the compound co-treated with Glucose deficiency co-treated with 2-(4-methoxyphenyl)ethyl-2-acetamido-2-deoxyglucopyranoside] results in increased expression of SLC2A3 protein (PMID 24726522)
- [the compound deficiency co-treated with Blood Glucose deficiency co-treated with Particulate Matter] results in increased expression of SLC2A3 mRNA (PMID 33729688)
- Progesterone promotes the reaction [the compound deficiency results in increased expression of SLC2A3 mRNA] (PMID 23307114)
- [the compound deficiency co-treated with Blood Glucose deficiency co-treated with Particulate Matter] results in increased expression of SLC43A2 mRNA (PMID 33729688)
- [the compound deficiency co-treated with Blood Glucose deficiency co-treated with Particulate Matter] results in decreased expression of SLC4A1 mRNA (PMID 33729688)
- [the compound deficiency co-treated with Blood Glucose deficiency co-treated with Particulate Matter] results in decreased expression of SLC6A8 mRNA (PMID 33729688)
- [the compound deficiency co-treated with Blood Glucose deficiency co-treated with Particulate Matter] results in increased expression of SLC7A1 mRNA (PMID 33729688)
- [the compound deficiency co-treated with Blood Glucose deficiency co-treated with Particulate Matter] results in increased expression of SLC7A11 mRNA (PMID 33729688)
- [the compound deficiency co-treated with Blood Glucose deficiency] results in decreased expression of SLC7A11 protein (PMID 29045497)
- [the compound deficiency co-treated with Glucose deficiency] results in decreased expression of SLC7A11 mRNA (PMID 36806343)
- [the compound deficiency co-treated with Glucose deficiency] results in decreased expression of SLC7A11 protein (PMID 36806343)
- qishen yiqi inhibits the reaction [[the compound deficiency co-treated with Glucose deficiency] results in decreased expression of SLC7A11 mRNA] (PMID 36806343)
- qishen yiqi inhibits the reaction [[the compound deficiency co-treated with Glucose deficiency] results in decreased expression of SLC7A11 protein] (PMID 36806343)
- [the compound deficiency co-treated with Blood Glucose deficiency co-treated with Particulate Matter] results in increased expression of SLC7A5 mRNA (PMID 33729688)
- [the compound deficiency co-treated with Blood Glucose deficiency co-treated with Particulate Matter] results in increased expression of SLC7A8 mRNA (PMID 33729688)
- [Glucose deficiency co-treated with the compound deficiency] results in increased expression of SLC8A1 mRNA (PMID 21293012)
- [Glucose deficiency co-treated with the compound deficiency] results in increased expression of SLC8A1 protein (PMID 21293012)
- Trimetazidine inhibits the reaction [the compound deficiency results in decreased expression of SLC8A1 mRNA] (PMID 25937560)
- [the compound deficiency co-treated with Blood Glucose deficiency co-treated with Particulate Matter] results in decreased expression of SLFN5 mRNA (PMID 33729688)
- [the compound deficiency co-treated with Blood Glucose deficiency co-treated with Particulate Matter] results in decreased expression of SLN mRNA (PMID 33729688)
- [the compound deficiency co-treated with Blood Glucose deficiency co-treated with Particulate Matter] results in increased expression of SLPI mRNA (PMID 33729688)
- Quercetin inhibits the reaction [the compound deficiency results in increased expression of SMAD6 mRNA] (PMID 26476374)
- [the compound deficiency co-treated with Blood Glucose deficiency co-treated with Particulate Matter] results in increased expression of SMAD9 mRNA (PMID 33729688)
- Quercetin inhibits the reaction [the compound deficiency results in increased expression of SMC4 mRNA] (PMID 26476374)
- [the compound deficiency co-treated with Blood Glucose deficiency co-treated with Particulate Matter] results in decreased expression of SMCO1 mRNA (PMID 33729688)
- [the compound deficiency co-treated with Blood Glucose deficiency co-treated with Particulate Matter] results in increased expression of SMOX mRNA (PMID 33729688)
- 2-(4-(2-carboxyethyl)phenethylamino)-5'-N-ethylcarboxamidoadenosine promotes the reaction [the compound deficiency results in increased expression of SOCS3 mRNA] (PMID 27289578)
- 2-(4-(2-carboxyethyl)phenethylamino)-5'-N-ethylcarboxamidoadenosine promotes the reaction [the compound deficiency results in increased expression of SOCS3 protein] (PMID 27289578)
- [the compound deficiency co-treated with Blood Glucose deficiency co-treated with Particulate Matter] results in increased expression of SOCS3 mRNA (PMID 33729688)
- carnosol inhibits the reaction [the compound deficiency results in decreased activity of SOD1 protein] (PMID 20740350)
- ginsenoside Rg1 inhibits the reaction [the compound deficiency results in decreased expression of SOD1 protein] (PMID 37923178)
- kaempferol inhibits the reaction [the compound deficiency results in decreased expression of SOD1 protein] (PMID 37923178)
- [the compound co-treated with Glucose] promotes the reaction [[the compound deficiency co-treated with Glucose deficiency] results in increased expression of SOD1 protein] (PMID 23061969)
- [the compound deficiency co-treated with Glucose deficiency] results in increased expression of SOD1 protein (PMID 23061969)
- 1,3-bis(4-hydroxyphenyl)-4-methyl-5-(4-(2-piperidinylethoxy)phenol)-1H-pyrazole inhibits the reaction [Estradiol inhibits the reaction [[the compound deficiency co-treated with the compound] results in decreased activity of SOD2 protein]] (PMID 24465521)
- 2,3-bis(4-hydroxyphenyl)-propionitrile inhibits the reaction [[the compound deficiency co-treated with the compound] results in decreased activity of SOD2 protein] (PMID 24465521)
- 4-(2-phenyl-5,7-bis(trifluoromethyl)pyrazolo(1,5-a)pyrimidin-3-yl)phenol inhibits the reaction [Estradiol inhibits the reaction [[the compound deficiency co-treated with the compound] results in decreased activity of SOD2 protein]] (PMID 24465521)
- 4,4',4''-(4-propyl-((1)H)-pyrazole-1,3,5-triyl) tris-phenol inhibits the reaction [[the compound deficiency co-treated with the compound] results in decreased activity of SOD2 protein] (PMID 24465521)
- [Blood Glucose deficiency co-treated with the compound deficiency] results in decreased expression of SOD2 mRNA (PMID 27693381)
- Estradiol inhibits the reaction [[the compound deficiency co-treated with the compound] results in decreased activity of SOD2 protein] (PMID 24465521)
- [the compound deficiency co-treated with the compound] results in decreased activity of SOD2 protein (PMID 24465521)
- [the compound deficiency co-treated with the compound] results in increased expression of SOD2 protein (PMID 21159781)
- Pertussis Toxin inhibits the reaction [the compound results in increased expression of SOD2 mRNA] (PMID 8200984)
- Pertussis Toxin inhibits the reaction [the compound results in increased expression of SOD2 protein] (PMID 8200984)
- [the compound deficiency co-treated with Blood Glucose deficiency co-treated with Particulate Matter] results in decreased expression of SORD mRNA (PMID 33729688)
- [the compound deficiency co-treated with Blood Glucose deficiency co-treated with Particulate Matter] results in decreased expression of SP100 mRNA (PMID 33729688)
- [dan-shen root extract co-treated with Andrographis paniculata extract] inhibits the reaction [[the compound deficiency co-treated with Blood Glucose deficiency co-treated with Particulate Matter] results in decreased expression of SP110 mRNA] (PMID 33729688)
- [the compound deficiency co-treated with Blood Glucose deficiency co-treated with Particulate Matter] results in decreased expression of SP110 mRNA (PMID 33729688)
- [the compound deficiency co-treated with Blood Glucose deficiency co-treated with Particulate Matter] results in decreased expression of SPATS2L mRNA (PMID 33729688)
- Rolipram inhibits the reaction [the compound results in increased expression of SPP1 mRNA] (PMID 18941502)
- Rolipram inhibits the reaction [the compound results in increased expression of SPP1 protein] (PMID 18941502)
- [the compound deficiency co-treated with Blood Glucose deficiency co-treated with Particulate Matter] results in increased expression of SPRED3 mRNA (PMID 33729688)
- [the compound deficiency co-treated with Blood Glucose deficiency co-treated with Particulate Matter] results in increased expression of SPRR1A mRNA (PMID 33729688)
- [the compound deficiency co-treated with Blood Glucose deficiency co-treated with Particulate Matter] results in increased expression of SPRY4 mRNA (PMID 33729688)
- [the compound deficiency co-treated with Blood Glucose deficiency co-treated with Particulate Matter] results in decreased expression of SPTA1 mRNA (PMID 33729688)
- [[the compound deficiency co-treated with Blood Glucose deficiency] results in increased susceptibility to SB 239063] which results in increased expression of SQSTM1 protein (PMID 26116440)
- Antigen-Antibody Complex inhibits the reaction [[the compound deficiency co-treated with Glucose deficiency] results in increased phosphorylation of SRC protein] (PMID 29702141)
- Chlorpromazine inhibits the reaction [[the compound deficiency co-treated with Glucose deficiency] results in increased phosphorylation of SRC protein] (PMID 29702141)
- [the compound deficiency co-treated with Glucose deficiency] results in increased phosphorylation of SRC protein (PMID 29702141)
- [the compound deficiency co-treated with Blood Glucose deficiency co-treated with Particulate Matter] results in decreased expression of SRRM4 mRNA (PMID 33729688)
- [the compound deficiency co-treated with Blood Glucose deficiency co-treated with Particulate Matter] results in decreased expression of SSC5D mRNA (PMID 33729688)
- [the compound deficiency co-treated with Blood Glucose deficiency co-treated with Particulate Matter] results in decreased expression of SSPN mRNA (PMID 33729688)
- 4-chlorobenzyltetrahydroberberine inhibits the reaction [the compound deficiency results in decreased expression of STAR mRNA] (PMID 22226148, 23270704)
- 4-chlorobenzyltetrahydroberberine inhibits the reaction [the compound deficiency results in decreased expression of STAR protein] (PMID 22226148, 23270704)
- acetovanillone inhibits the reaction [the compound deficiency results in decreased expression of STAR mRNA] (PMID 23270704)
- acetovanillone inhibits the reaction [the compound deficiency results in decreased expression of STAR protein] (PMID 23270704)
- Nifedipine inhibits the reaction [the compound deficiency results in decreased expression of STAR mRNA] (PMID 22226148)
- Nifedipine inhibits the reaction [the compound deficiency results in decreased expression of STAR protein] (PMID 22226148)
- [dan-shen root extract co-treated with Andrographis paniculata extract] inhibits the reaction [[the compound deficiency co-treated with Blood Glucose deficiency co-treated with Particulate Matter] results in decreased expression of STAT1 mRNA] (PMID 33729688)
- [the compound deficiency co-treated with Blood Glucose deficiency co-treated with Particulate Matter] results in decreased expression of STAT1 mRNA (PMID 33729688)
- [dan-shen root extract co-treated with Andrographis paniculata extract] inhibits the reaction [[the compound deficiency co-treated with Blood Glucose deficiency co-treated with Particulate Matter] results in decreased expression of STAT2 mRNA] (PMID 33729688)
- [the compound deficiency co-treated with Blood Glucose deficiency co-treated with Particulate Matter] results in decreased expression of STAT2 mRNA (PMID 33729688)
- [the compound deficiency co-treated with Glucose deficiency co-treated with the compound] results in increased expression of STAT3 mRNA (PMID 23421680)
- [the compound deficiency co-treated with Glucose deficiency co-treated with the compound] results in increased expression of STAT3 protein (PMID 23421680)
- Resveratrol inhibits the reaction [[the compound deficiency co-treated with Glucose deficiency co-treated with the compound] results in increased expression of STAT3 mRNA] (PMID 23421680)
- Resveratrol inhibits the reaction [[the compound deficiency co-treated with Glucose deficiency co-treated with the compound] results in increased expression of STAT3 protein] (PMID 23421680)
- [the compound deficiency co-treated with Blood Glucose deficiency co-treated with Particulate Matter] results in increased expression of STC1 mRNA (PMID 33729688)
- [dan-shen root extract co-treated with Andrographis paniculata extract] inhibits the reaction [[the compound deficiency co-treated with Blood Glucose deficiency co-treated with Particulate Matter] results in decreased expression of STK35 mRNA] (PMID 33729688)
- [the compound deficiency co-treated with Blood Glucose deficiency co-treated with Particulate Matter] results in decreased expression of STK35 mRNA (PMID 33729688)
- ifenprodil inhibits the reaction [[the compound deficiency co-treated with Carbon Dioxide] results in increased expression of SYNGAP1 protein] (PMID 24718106)
- Lovastatin inhibits the reaction [[the compound deficiency co-treated with Carbon Dioxide] results in increased expression of SYNGAP1 protein] (PMID 24718106)
- [the compound deficiency co-treated with Carbon Dioxide] results in increased expression of SYNGAP1 protein (PMID 24718106)
- [the compound deficiency co-treated with Blood Glucose deficiency co-treated with Particulate Matter] results in increased expression of SYT12 mRNA (PMID 33729688)
- [the compound deficiency co-treated with Blood Glucose deficiency co-treated with Particulate Matter] results in decreased expression of SYT14 mRNA (PMID 33729688)
- [TAC1 protein co-treated with phosphoramidon] results in increased uptake of the compound (PMID 9808699)
- [the compound deficiency co-treated with Blood Glucose deficiency co-treated with Particulate Matter] results in decreased expression of TACC1 mRNA (PMID 33729688)
- [the compound deficiency co-treated with Blood Glucose deficiency co-treated with Particulate Matter] results in increased expression of TANC2 mRNA (PMID 33729688)
- [the compound deficiency co-treated with Blood Glucose deficiency co-treated with Particulate Matter] results in decreased expression of TAPBP mRNA (PMID 33729688)
- [the compound deficiency co-treated with Blood Glucose deficiency co-treated with Particulate Matter] results in increased expression of TARM1 mRNA (PMID 33729688)
- [the compound deficiency co-treated with Blood Glucose deficiency co-treated with Particulate Matter] results in increased expression of TBXAS1 mRNA (PMID 33729688)
- [the compound deficiency co-treated with Blood Glucose deficiency co-treated with Particulate Matter] results in decreased expression of TCAIM mRNA (PMID 33729688)
- [dan-shen root extract co-treated with Andrographis paniculata extract] inhibits the reaction [[the compound deficiency co-treated with Blood Glucose deficiency co-treated with Particulate Matter] results in decreased expression of TCEAL7 mRNA] (PMID 33729688)
- [the compound deficiency co-treated with Blood Glucose deficiency co-treated with Particulate Matter] results in decreased expression of TCEAL7 mRNA (PMID 33729688)
- [the compound deficiency co-treated with Blood Glucose deficiency co-treated with Particulate Matter] results in decreased expression of TEF mRNA (PMID 33729688)
- [the compound deficiency co-treated with Blood Glucose deficiency co-treated with Particulate Matter] results in decreased expression of TENM3 mRNA (PMID 33729688)
- [the compound deficiency co-treated with Blood Glucose deficiency co-treated with Particulate Matter] results in increased expression of TES mRNA (PMID 33729688)
- [Nitrites co-treated with the compound deficiency] results in increased expression of TFAM mRNA (PMID 22892143)
- [the compound deficiency co-treated with Glucose deficiency] results in decreased expression of TFAM protein (PMID 36806343)
- qishen yiqi inhibits the reaction [[the compound deficiency co-treated with Glucose deficiency] results in decreased expression of TFAM protein] (PMID 36806343)
- [the compound deficiency co-treated with Blood Glucose deficiency co-treated with Particulate Matter] results in increased expression of TFPI2 mRNA (PMID 33729688)
- [Blood Glucose deficiency co-treated with the compound deficiency] results in increased expression of TGFB1 mRNA (PMID 29560022)
- cobaltous chloride affects the reaction [the compound deficiency results in increased expression of TGFB1 protein] (PMID 18635243)
- HU 308 promotes the reaction [[Blood Glucose deficiency co-treated with the compound deficiency] results in increased expression of TGFB1 mRNA] (PMID 29560022)
- iodopravadoline inhibits the reaction [peoniflorin promotes the reaction [[Blood Glucose deficiency co-treated with the compound deficiency] results in increased expression of TGFB1 mRNA]] (PMID 29560022)

Compound: Oxygen (MeSH D010100)
